EC 2.7.7.B24: 3',5'-cyclic AMP-GMP cyclase (BRENDA)

Protein:
- dncV (Q6XGD8), dncV (Q9KVG7); Vibrio cholerae O1, Vibrio cholerae O1 ATCC 39315 [Kato 2015]
- dncV (Q9KVG7); Vibrio cholerae O1, Vibrio cholerae O1 ATCC 39315 [Ming 2014, Davies 2012, Zhu 2014]

Reaction and mechanism:
- ATP + GTP = 2 diphosphate + cyclic Gp(3'-5')G ((3)); Vibrio cholerae O1 [Kato 2015]
- GTP + ATP = 2 diphosphate + cyclic Gp(3'-5')A ((2)); Vibrio cholerae O1 [Kato 2015]
- GTP + GTP = 2 diphosphate + cyclic Gp(3'-5')G ((1)); Vibrio cholerae O1 [Kato 2015]

Natural substrates and products:
- in cytosolic samples from a Vibrio cholerae DncV deletion strain expressing wild-type DncV, only product cyclic Ap(3'-5')G is found, not cyclic Gp(3'-5')G or cyclic Ap(3'-5')A; Vibrio cholerae O1, Vibrio cholerae O1 ATCC 39315 [Davies 2012]
- ATP + GTP -> 2 diphosphate + cyclic Ap(3'-5')Gp; Vibrio cholerae O1, Vibrio cholerae O1 ATCC 39315 [Ming 2014]
- GTP + ATP -> 2 diphosphate + cyclic Gp(3'-5')A (product: in presence of a mixture of GTP and ATP cGAMP is the dominant product, with little cyclic di-AMP and cyclic di-GMP generated); Vibrio cholerae O1, Vibrio cholerae O1 ATCC 39315 [Ming 2014]
- GTP + GTP -> 2 diphosphate + cyclic Gp(3'-5')G; Vibrio cholerae O1, Vibrio cholerae O1 ATCC 39315 [Ming 2014]

Substrates and products:
- DncV preferably recognizes ATP and GTP as acceptor and donor nucleotides, respectively, in the first nucleotidyl transfer reaction; Vibrio cholerae O1, Vibrio cholerae O1 ATCC 39315 [Kato 2015]
- no activity with TTP, UTP and CTP; Vibrio cholerae O1, Vibrio cholerae O1 ATCC 39315 [Davies 2012]
- ATP + ATP -> 2 diphosphate + cyclic Ap(3'-5')Ap; Vibrio cholerae O1, Vibrio cholerae O1 ATCC 39315 [Davies 2012]
- ATP + GTP -> 2 diphosphate + cyclic Ap(3'-5')Gp; Vibrio cholerae O1, Vibrio cholerae O1 ATCC 39315 [Kato 2015]
- ATP + GTP -> 2 diphosphate + cyclic Ap(3'-5')Gp (DncV preferentially synthesizes a hybrid c-AMP-GMP molecule from ATP and GTP); Vibrio cholerae O1, Vibrio cholerae O1 ATCC 39315 [Davies 2012]
- ATP + GTP -> 2 diphosphate + cyclic Ap(3'-5')Gp (product: a mixture of GTP and ATP triggers the synthesis of cGAMP as the dominant product, with little c-di-AMP and c-di-GMP generated); Vibrio cholerae O1, Vibrio cholerae O1 ATCC 39315 [Ming 2014]
- GTP + ATP -> 2 diphosphate + cyclic Gp(3'-5')A; Vibrio cholerae O1, Vibrio cholerae O1 ATCC 39315 [Kato 2015]
- GTP + GTP -> 2 diphosphate + cyclic Gp(3'-5')G; Vibrio cholerae O1, Vibrio cholerae O1 ATCC 39315 [Davies 2012, Kato 2015]

Activators (+):
- no activitation by binding to DNa required; Vibrio cholerae O1 [Ming 2014]

Inhibitors (-):
- 5-methyltetrahydrofolate di-glutamate; Vibrio cholerae O1 [Zhu 2014]
- 5-methyltetrahydrofolic acid; Vibrio cholerae O1 [Zhu 2014]
- folic acid; Vibrio cholerae O1 [Zhu 2014]
- tetrahydrofolic acid; Vibrio cholerae O1 [Zhu 2014]

IC50:
- 0.00169 mM for 5-methyltetrahydrofolate di-glutamate (25°C, pH not specified in the publication); Vibrio cholerae O1 [Zhu 2014]
- 0.0339 mM for 5-methyltetrahydrofolic acid (25°C, pH not specified in the publication); Vibrio cholerae O1 [Zhu 2014]

Function:
- physiological function (disruption of the DncV gene causes a significant defect in intestinal colonization by Vibrio cholerae. Increased expression of DncV severely inhibits Vibrio cholerae chemotaxis, expression of DncV does not change overall motility); Vibrio cholerae O1 [Davies 2012]

Variants:
- D131A/D133A (crystallization data); Vibrio cholerae O1 [Zhu 2014]
- D131A/D133A (loss of catalytic activity); Vibrio cholerae O1 [Davies 2012]
- D131N (mutation in conserved acidic residue, loss of activity); Vibrio cholerae O1 [Ming 2014]
- D131N/D133N (mutation in conserved acidic residues, loss of activity); Vibrio cholerae O1 [Ming 2014]
- D133N (mutation in conserved acidic residue, loss of activity); Vibrio cholerae O1 [Ming 2014]
- D193N (mutation in conserved acidic residue, loss of activity); Vibrio cholerae O1 [Ming 2014]
- D260A (residue involved in folate binding, protein cannort fold properly); Vibrio cholerae O1 [Zhu 2014]
- F109P (residue involved in folate binding, enzyme activity is completely impaired); Vibrio cholerae O1 [Zhu 2014]
- K287A (mutation in residue that participates in the interaction with diphosphate, impairs the ability to catalyze cyclic di-GMP formation); Vibrio cholerae O1 [Ming 2014]
- R108W (residue involved in folate binding, enzyme activity is completely impaired); Vibrio cholerae O1 [Zhu 2014]
- R40A (residue involved in folate binding, enzyme activity is completely impaired); Vibrio cholerae O1 [Zhu 2014]
- R44E (residue involved in folate binding, protein cannort fold properly); Vibrio cholerae O1 [Zhu 2014]
- Y137R (residue involved in folate binding, enzyme activity is completely impaired); Vibrio cholerae O1 [Zhu 2014]

Crystal structure:
- structure in complex with dGTP. DncV adopts an extended bilobed architecture characterized by a nucleotidyltransferase fold; Vibrio cholerae O1 [Kato 2015]
- structure of apo form and in complex with GTP and with dATP and dGTP, respectively. DncV adopts an extended bilobed architecture characterized by a nucleotidyltransferase fold. The ribose and triphosphate moieties of both GTP and ATP are bound to the donor and acceptor pockets in a similar manner. DncV efficiently catalyzes the phosphodiester linkage formation with ATP bound to the acceptor pocket, compared with GTP, thereby producing pppA(3'5')pG preferentially; Vibrio cholerae O1 [Kato 2015]
- structures of wild-type and mutant D131A/D133A, both to 2.1 A resolution. Structure and topology are typical of the nucleotidyltransferase superfamily. The molecule has an elongated shape with a groove in the middle that separates the molecule into two distinct domains. The two catalytic aspartic acid residues (Asp131 and Asp133) are within a beta sheet that is located at the bottom wall of the substrate-binding groove of DncV. In complex with GTP, GTP1 is hydrogen bonded with one of the metal ions and the side chains of Ser114, Ser301, Lys287, Asp348, and Tyr117 at the inner wall of the groove. GTP2 is hydrogen bonded with the other bound metal ion and the side chains of Asp133, Asp193, and Asn112. Complex structures reveal 5-methyltetrahydrofolate diglutamate bound opposite the substrate-binding pocket; Vibrio cholerae O1 [Zhu 2014]
- wild-type and mutant D131N/D133N. Catalytic residues are D131 and D133 in strand beta1, and D193 in strand beta5, and the G[G/S]xx motif is defined by residues G113-S114-F115-Q116 in a well-defined loop linking helix alpha5 and strand beta1; Vibrio cholerae O1 [Ming 2014]

Cloning:
- expression in Escherichia coli; Vibrio cholerae O1 [Zhu 2014]

Names used:
- 3'-5'-cyclic AMP GMP cyclase; Vibrio cholerae O1 [Kato 2015]
- di-nucleotide cyclase Vibrio; Vibrio cholerae O1 [Davies 2012]
- DncV; Vibrio cholerae O1 [Kato 2015]
- VC0179; Vibrio cholerae O1 [Davies 2012]
- VC0179-like protein; Vibrio cholerae O1 [Kato 2015]

References:
[Ming 2014] Ming, Z.; Wang, W.; Xie, Y.; Ding, P.; Chen, Y.; Jin, D.; Sun, Y.; Xia, B.; Yan, L.; Lou, Z. Crystal structure of the novel di-nucleotide cyclase from Vibrio cholerae (DncV) responsible for synthesizing a hybrid cyclic GMP-AMP (2014), Cell Res., 24, 1270-1273.
[Davies 2012] Davies, B.W.; Bogard, R.W.; Young, T.S.; Mekalanos, J.J. Coordinated regulation of accessory genetic elements produces cyclic di-nucleotides for V. cholerae virulence (2012), Cell, 149, 358-370.
[Zhu 2014] Zhu, D.; Wang, L.; Shang, G.; Liu, X.; Zhu, J.; Lu, D.; Wang, L.; Kan, B.; Zhang, J.R.; Xiang, Y. Structural biochemistry of a Vibrio cholerae dinucleotide cyclase reveals cyclase activity regulation by folates (2014), Mol. Cell., 55, 931-937.
[Kato 2015] Kato, K.; Ishii, R.; Hirano, S.; Ishitani, R.; Nureki, O. Structural basis for the catalytic mechanism of DncV, bacterial homolog of cyclic GMP-AMP synthase (2015), Structure, 23, 843-850.